ABCA1-FLOT1-STX12 complex
Homo sapiens, CORUM

ABCA1 forms a complex with syntaxin 13 (STX12) and flotillin-1, residing at the plasma membrane and in phagosomes that are partially located in raft microdomains. Identification of syntaxin 13 (STX12) as an ABCA1-interacting protein and silencing of syntaxin 13 (STX12) by siRNA significantly reduced choline-phospholipid efflux. The gene name STX12 has two synonyms STX13 and STX14.

Functions: phospholipid efflux
Cell line: Tangier cells
Purification: cosedimentation through density gradient
Reference: PMID 15469992

Subunits (3):
- STX12 (syntaxin 12): STX12 protein
- ABCA1 (ATP binding cassette subfamily A member 1): Phospholipid-transporting ATPase ABCA1
- FLOT1 (flotillin 1): Flotillin-1
